Level of organisation: Molecular
Cell type: hepatocyte
Component: process peroxisome proliferator activated receptor signaling pathway (GO:0035357), object peroxisome proliferator-activated receptor gamma (PR:000013058), action decreased
Upstream events: Increase, Reactive oxygen species
Downstream events: Decreased, HSD17B10 expression; Alteration, lipid metabolism
Taxa (evidence): human, mouse, rat
Life stages: All life stages
Sex: Unspecific

Name: Decreased, PPAR-gamma activation
Key event 233, AOP-Wiki

Part of:
- Peroxisomal Fatty Acid Beta-Oxidation Inhibition Leading to Steatosis (AOP 36, as molecular initiating event)
- Reactive Oxygen (ROS) formation leads to cancer via Peroxisome proliferation-activated receptor (PPAR) pathway (AOP 513, as key event)

How it works:
The Peroxisome Proliferator-Activated Receptors (PPAR) family of genes involved in regulation of lipid metabolism and energy pathways (Desvergne and Wahli 1999, Hihi et al. 2002, Ahmed et al. 2007). Fatty acids stimulate the expression of PPAR genes, which initiate a variety of cellular responses focused on lipid metabolism, but also inflammation and apoptosis pathways. Decreases in PPAR-gamma expression are associated with disruption of adipocyte differentiation and glucose homeostasis.

How it is measured or detected:
Peroxisome proliferation-activated receptors are investigated by changes in gene expression and protein levels. X-ray crystallography can be used to determine molecular structure. Effects of PPAR gamma on expression of downstream genes can be investigating using metabolomics and RT-qPCR approaches.

Taxonomic applicability:
Life Stage: All life stages.
Sex: Applies to both males and females.
Taxonomic: Appears to be present broadly, with representative studies in mammals.

References:
Ahmed, W., Ziouzenkova, O., Brown, J. Devchand, P. Francis, S., Kadakia, M., Kanda, T., Orasanu, G., Sharlach, M., Zandbergen, F., and Plutzky, J. 2007. PPARs and their metabolic modulation: new mechanisms for transcriptional regulation? Journal of Internal Medicine 262: 184-198.
Desvergne, B. and Wahli, W. 1999. Peroxisome proliferator-activated receptors: nuclear control of metabolism. Endocrine Reviews 20(5): 649-688.
Hihi, A.K., Michalik, L., Wahli, W. 2002. PPARs: transcriptional effectors of fatty acids and their derivatives. Cellular and Molecular Life Sciences 59: 790-798.